Blood Glucose (part 5 of 11)
Rattus norvegicus, Comparative Toxicogenomics Database, MeSH D001786

- [Oxygen deficiency co-treated with Blood Glucose deficiency co-treated with Particulate Matter] results in decreased expression of KNSTRN mRNA (PMID 33729688)
- [Oxygen deficiency co-treated with Blood Glucose deficiency co-treated with Particulate Matter] results in increased expression of KRT4 mRNA (PMID 33729688)
- [Oxygen deficiency co-treated with Blood Glucose deficiency co-treated with Particulate Matter] results in increased expression of KRT7 mRNA (PMID 33729688)
- [Oxygen deficiency co-treated with Blood Glucose deficiency co-treated with Particulate Matter] results in increased expression of KRT75 mRNA (PMID 33729688)
- [Oxygen deficiency co-treated with Blood Glucose deficiency co-treated with Particulate Matter] results in decreased expression of KY mRNA (PMID 33729688)
- [Oxygen deficiency co-treated with Blood Glucose deficiency co-treated with Particulate Matter] results in increased expression of LAPTM5 mRNA (PMID 33729688)
- [Oxygen deficiency co-treated with Blood Glucose deficiency co-treated with Particulate Matter] results in increased expression of LDLR mRNA (PMID 33729688)
- [dan-shen root extract co-treated with Andrographis paniculata extract] inhibits the reaction [[Oxygen deficiency co-treated with Blood Glucose deficiency co-treated with Particulate Matter] results in decreased expression of LGALS3BP mRNA] (PMID 33729688)
- [Oxygen deficiency co-treated with Blood Glucose deficiency co-treated with Particulate Matter] results in decreased expression of LGALS3BP mRNA (PMID 33729688)
- [dan-shen root extract co-treated with Andrographis paniculata extract] inhibits the reaction [[Oxygen deficiency co-treated with Blood Glucose deficiency co-treated with Particulate Matter] results in decreased expression of LGALS9 mRNA] (PMID 33729688)
- [Oxygen deficiency co-treated with Blood Glucose deficiency co-treated with Particulate Matter] results in decreased expression of LGALS9 mRNA (PMID 33729688)
- [Oxygen deficiency co-treated with Blood Glucose deficiency co-treated with Particulate Matter] results in increased expression of LIF mRNA (PMID 33729688)
- [Oxygen deficiency co-treated with Blood Glucose deficiency co-treated with Particulate Matter] results in increased expression of LIG4 mRNA (PMID 33729688)
- [Oxygen deficiency co-treated with Blood Glucose deficiency co-treated with Particulate Matter] results in increased expression of LILRB2 mRNA (PMID 33729688)
- [Oxygen deficiency co-treated with Blood Glucose deficiency co-treated with Particulate Matter] results in increased expression of LILRB4 mRNA (PMID 33729688)
- [Oxygen deficiency co-treated with Blood Glucose deficiency co-treated with Particulate Matter] results in increased expression of LILRC2 mRNA (PMID 33729688)
- [Oxygen deficiency co-treated with Blood Glucose deficiency co-treated with Particulate Matter] results in increased expression of LITAF mRNA (PMID 33729688)
- [Oxygen deficiency co-treated with Blood Glucose deficiency co-treated with Particulate Matter] results in increased expression of LMBRD2 mRNA (PMID 33729688)
- [Oxygen deficiency co-treated with Blood Glucose deficiency co-treated with Particulate Matter] results in increased expression of LMCD1 mRNA (PMID 33729688)
- [dan-shen root extract co-treated with Andrographis paniculata extract] inhibits the reaction [[Oxygen deficiency co-treated with Blood Glucose deficiency co-treated with Particulate Matter] results in decreased expression of LONRF2 mRNA] (PMID 33729688)
- [Oxygen deficiency co-treated with Blood Glucose deficiency co-treated with Particulate Matter] results in decreased expression of LONRF2 mRNA (PMID 33729688)
- [Oxygen deficiency co-treated with Blood Glucose deficiency co-treated with Particulate Matter] results in increased expression of LPCAT2 mRNA (PMID 33729688)
- [Oxygen deficiency co-treated with Blood Glucose deficiency co-treated with Particulate Matter] results in increased expression of LRG1 mRNA (PMID 33729688)
- [Oxygen deficiency co-treated with Blood Glucose deficiency co-treated with Particulate Matter] results in increased expression of LRP8 mRNA (PMID 33729688)
- [Oxygen deficiency co-treated with Blood Glucose deficiency co-treated with Particulate Matter] results in decreased expression of LRRC14B mRNA (PMID 33729688)
- [Oxygen deficiency co-treated with Blood Glucose deficiency co-treated with Particulate Matter] results in decreased expression of LRRC4 mRNA (PMID 33729688)
- [Oxygen deficiency co-treated with Blood Glucose deficiency co-treated with Particulate Matter] results in decreased expression of LRTM2 mRNA (PMID 33729688)
- [Oxygen deficiency co-treated with Blood Glucose deficiency co-treated with Particulate Matter] results in decreased expression of LSAMP mRNA (PMID 33729688)
- [Oxygen deficiency co-treated with Blood Glucose deficiency co-treated with Particulate Matter] results in increased expression of LSP1 mRNA (PMID 33729688)
- [Oxygen deficiency co-treated with Blood Glucose deficiency co-treated with Particulate Matter] results in increased expression of LTB4R mRNA (PMID 33729688)
- [Oxygen deficiency co-treated with Blood Glucose deficiency co-treated with Particulate Matter] results in increased expression of LTBP2 mRNA (PMID 33729688)
- [Oxygen deficiency co-treated with Blood Glucose deficiency co-treated with Particulate Matter] results in decreased expression of LUM mRNA (PMID 33729688)
- [dan-shen root extract co-treated with Andrographis paniculata extract] inhibits the reaction [[Oxygen deficiency co-treated with Blood Glucose deficiency co-treated with Particulate Matter] results in decreased expression of LY6C mRNA] (PMID 33729688)
- [Oxygen deficiency co-treated with Blood Glucose deficiency co-treated with Particulate Matter] results in decreased expression of LY6C mRNA (PMID 33729688)
- [dan-shen root extract co-treated with Andrographis paniculata extract] inhibits the reaction [[Oxygen deficiency co-treated with Blood Glucose deficiency co-treated with Particulate Matter] results in decreased expression of LY6E mRNA] (PMID 33729688)
- [Oxygen deficiency co-treated with Blood Glucose deficiency co-treated with Particulate Matter] results in decreased expression of LY6E mRNA (PMID 33729688)
- [Oxygen deficiency co-treated with Blood Glucose deficiency co-treated with Particulate Matter] results in increased expression of MAB21L3 mRNA (PMID 33729688)
- [Oxygen deficiency co-treated with Blood Glucose deficiency co-treated with Particulate Matter] results in increased expression of MAFF mRNA (PMID 33729688)
- [Oxygen deficiency co-treated with Blood Glucose deficiency co-treated with Particulate Matter] results in increased expression of MALL mRNA (PMID 33729688)
- crocin inhibits the reaction [Blood Glucose results in increased lipidation of MAP1LC3B protein] (PMID 33021114)
- Metformin inhibits the reaction [Blood Glucose results in increased lipidation of MAP1LC3B protein] (PMID 33021114)
- [Quercetin co-treated with crocin] inhibits the reaction [Blood Glucose results in increased lipidation of MAP1LC3B protein] (PMID 33021114)
- Quercetin promotes the reaction [crocin inhibits the reaction [Blood Glucose results in increased lipidation of MAP1LC3B protein]] (PMID 33021114)
- [Oxygen deficiency co-treated with Blood Glucose deficiency co-treated with Particulate Matter] results in increased expression of MAP3K6 mRNA (PMID 33729688)
- [Oxygen deficiency co-treated with Blood Glucose deficiency co-treated with Particulate Matter] results in increased expression of MAP3K9 mRNA (PMID 33729688)
- bisphenol A diglycidyl ether inhibits the reaction [Ursolic Acid inhibits the reaction [[Oxygen deficiency co-treated with Blood Glucose deficiency] results in increased phosphorylation of MAPK1 protein]] (PMID 27274199)
- [Oxygen deficiency co-treated with Blood Glucose deficiency] results in increased phosphorylation of MAPK1 protein (PMID 27274199)
- [[Oxygen deficiency co-treated with Blood Glucose deficiency] results in increased susceptibility to SB 239063] which results in increased phosphorylation of MAPK1 protein (PMID 26116440)
- Ursolic Acid inhibits the reaction [[Oxygen deficiency co-treated with Blood Glucose deficiency] results in increased phosphorylation of MAPK1 protein] (PMID 27274199)
- bisphenol A diglycidyl ether inhibits the reaction [Ursolic Acid inhibits the reaction [[Oxygen deficiency co-treated with Blood Glucose deficiency] results in increased phosphorylation of MAPK3 protein]] (PMID 27274199)
- [Oxygen deficiency co-treated with Blood Glucose deficiency] results in increased phosphorylation of MAPK3 protein (PMID 27274199)
- [[Oxygen deficiency co-treated with Blood Glucose deficiency] results in increased susceptibility to SB 239063] which results in increased phosphorylation of MAPK3 protein (PMID 26116440)
- Ursolic Acid inhibits the reaction [[Oxygen deficiency co-treated with Blood Glucose deficiency] results in increased phosphorylation of MAPK3 protein] (PMID 27274199)
- bisphenol A diglycidyl ether inhibits the reaction [Ursolic Acid inhibits the reaction [[Oxygen deficiency co-treated with Blood Glucose deficiency] results in increased phosphorylation of MAPK8 protein]] (PMID 27274199)
- [Oxygen deficiency co-treated with Blood Glucose deficiency] results in increased phosphorylation of MAPK8 protein (PMID 27274199)
- Ursolic Acid inhibits the reaction [[Oxygen deficiency co-treated with Blood Glucose deficiency] results in increased phosphorylation of MAPK8 protein] (PMID 27274199)
- bisphenol A diglycidyl ether inhibits the reaction [Ursolic Acid inhibits the reaction [[Oxygen deficiency co-treated with Blood Glucose deficiency] results in increased phosphorylation of MAPK9 protein]] (PMID 27274199)
- [Oxygen deficiency co-treated with Blood Glucose deficiency] results in increased phosphorylation of MAPK9 protein (PMID 27274199)
- Ursolic Acid inhibits the reaction [[Oxygen deficiency co-treated with Blood Glucose deficiency] results in increased phosphorylation of MAPK9 protein] (PMID 27274199)
- [Oxygen deficiency co-treated with Blood Glucose deficiency co-treated with Particulate Matter] results in increased expression of MASP2 mRNA (PMID 33729688)
- [Oxygen deficiency co-treated with Blood Glucose deficiency co-treated with Particulate Matter] results in increased expression of MATK mRNA (PMID 33729688)
- [Oxygen deficiency co-treated with Blood Glucose deficiency co-treated with Particulate Matter] results in decreased expression of MAVS mRNA (PMID 33729688)
- [Oxygen deficiency co-treated with Blood Glucose deficiency co-treated with Particulate Matter] results in increased expression of MCEMP1 mRNA (PMID 33729688)
- [Oxygen deficiency co-treated with Blood Glucose deficiency co-treated with Particulate Matter] results in increased expression of MCTP2 mRNA (PMID 33729688)
- [Oxygen deficiency co-treated with Blood Glucose deficiency co-treated with Particulate Matter] results in increased expression of MDFI mRNA (PMID 33729688)
- [Oxygen deficiency co-treated with Blood Glucose deficiency co-treated with Particulate Matter] results in increased expression of MED1 mRNA (PMID 33729688)
- [Oxygen deficiency co-treated with Blood Glucose deficiency co-treated with Particulate Matter] results in increased expression of METTL1 mRNA (PMID 33729688)
- [Oxygen deficiency co-treated with Blood Glucose deficiency co-treated with Particulate Matter] results in decreased expression of MFAP4 mRNA (PMID 33729688)
- [[Oxygen deficiency co-treated with Blood Glucose deficiency] results in increased susceptibility to 6-(5-((cyclopropylamino)carbonyl)-3-fluoro-2-methylphenyl)-N-(2,2-dimethylprpyl)-3-pyridinecarboxamide] which results in decreased expression of MFF protein (PMID 26116440)
- [[Oxygen deficiency co-treated with Blood Glucose deficiency] results in increased susceptibility to SB 239063] which results in decreased expression of MFF protein (PMID 26116440)
- Atorvastatin inhibits the reaction [[Oxygen deficiency co-treated with Blood Glucose deficiency] results in decreased expression of MFN2 protein] (PMID 24721408)
- breviscapine inhibits the reaction [[Oxygen deficiency co-treated with Blood Glucose deficiency] results in increased expression of MFN2 mRNA] (PMID 27363631)
- breviscapine inhibits the reaction [[Oxygen deficiency co-treated with Blood Glucose deficiency] results in increased expression of MFN2 protein] (PMID 27363631)
- MFN2 protein inhibits the reaction [[Oxygen deficiency co-treated with Blood Glucose deficiency] results in decreased chemical synthesis of Adenosine Triphosphate] (PMID 24898700)
- MFN2 protein inhibits the reaction [[Oxygen deficiency co-treated with Blood Glucose deficiency] results in increased chemical synthesis of Reactive Oxygen Species] (PMID 24898700)
- [Oxygen deficiency co-treated with Blood Glucose deficiency] results in decreased expression of MFN2 mRNA (PMID 24898700)
- [Oxygen deficiency co-treated with Blood Glucose deficiency] results in decreased expression of MFN2 protein (PMID 24721408, 24898700)
- [Oxygen deficiency co-treated with Blood Glucose deficiency] results in increased expression of MFN2 mRNA (PMID 27363631)
- [Oxygen deficiency co-treated with Blood Glucose deficiency] results in increased expression of MFN2 protein (PMID 27363631)
- Rosiglitazone inhibits the reaction [[Oxygen deficiency co-treated with Blood Glucose deficiency] results in decreased expression of MFN2 mRNA] (PMID 24898700)
- Rosiglitazone inhibits the reaction [[Oxygen deficiency co-treated with Blood Glucose deficiency] results in decreased expression of MFN2 protein] (PMID 24898700)
- [Oxygen deficiency co-treated with Blood Glucose deficiency co-treated with Particulate Matter] results in increased expression of MGAM mRNA (PMID 33729688)
- [Antagomirs results in decreased expression of MIR205 mRNA] inhibits the reaction [[Oxygen deficiency co-treated with Blood Glucose deficiency] results in decreased expression of PINK1 protein] (PMID 34078833)
- [Antagomirs results in decreased expression of MIR205 mRNA] inhibits the reaction [[Oxygen deficiency co-treated with Blood Glucose deficiency] results in increased expression of MIR205 mRNA] (PMID 34078833)
- [Antagomirs results in decreased expression of MIR205 mRNA] promotes the reaction [Remifentanil inhibits the reaction [[Oxygen deficiency co-treated with Blood Glucose deficiency] results in decreased expression of PINK1 protein]] (PMID 34078833)
- [Antagomirs results in decreased expression of MIR205 mRNA] promotes the reaction [Remifentanil inhibits the reaction [[Oxygen deficiency co-treated with Blood Glucose deficiency] results in increased expression of MIR205 mRNA]] (PMID 34078833)
- [Oxygen deficiency co-treated with Blood Glucose deficiency] results in increased expression of MIR205 mRNA (PMID 34078833)
- Remifentanil inhibits the reaction [[Oxygen deficiency co-treated with Blood Glucose deficiency] results in increased expression of MIR205 mRNA] (PMID 34078833)
- [Oxygen deficiency co-treated with Blood Glucose deficiency] results in decreased expression of MIR22 mRNA (PMID 34174262)
- Prasugrel Hydrochloride inhibits the reaction [[Oxygen deficiency co-treated with Blood Glucose deficiency] results in decreased expression of MIR22 mRNA] (PMID 34174262)
- [Antagomirs results in decreased expression of MIR30C1 mRNA] inhibits the reaction [[[Oxygen deficiency co-treated with Blood Glucose deficiency] co-treated with [Oxygen co-treated with Blood Glucose]] results in increased expression of MIR30C1 mRNA] (PMID 34217758)
- [Antagomirs results in decreased expression of MIR30C1 mRNA] inhibits the reaction [[[Oxygen deficiency co-treated with Blood Glucose deficiency] co-treated with [Oxygen co-treated with Blood Glucose]] results in increased expression of NQO1 protein] (PMID 34217758)
- [Antagomirs results in decreased expression of MIR30C1 mRNA] promotes the reaction [[[Oxygen deficiency co-treated with Blood Glucose deficiency] co-treated with [Oxygen co-treated with Blood Glucose]] results in increased expression of TNF protein] (PMID 34217758)
- MIR30C1 mRNA inhibits the reaction [[[Oxygen deficiency co-treated with Blood Glucose deficiency] co-treated with [Oxygen co-treated with Blood Glucose]] results in increased expression of TNF protein] (PMID 34217758)
- MIR30C1 mRNA promotes the reaction [[[Oxygen deficiency co-treated with Blood Glucose deficiency] co-treated with [Oxygen co-treated with Blood Glucose]] results in increased expression of NQO1 protein] (PMID 34217758)
- [[Oxygen deficiency co-treated with Blood Glucose deficiency] co-treated with [Oxygen co-treated with Blood Glucose]] results in increased expression of MIR30C1 mRNA (PMID 34217758)
- [Oxygen deficiency co-treated with Blood Glucose deficiency co-treated with Particulate Matter] results in decreased expression of MITD1 mRNA (PMID 33729688)
- [dan-shen root extract co-treated with Andrographis paniculata extract] inhibits the reaction [[Oxygen deficiency co-treated with Blood Glucose deficiency co-treated with Particulate Matter] results in decreased expression of MKI67 mRNA] (PMID 33729688)
- [Oxygen deficiency co-treated with Blood Glucose deficiency co-treated with Particulate Matter] results in decreased expression of MKI67 mRNA (PMID 33729688)
- [Oxygen deficiency co-treated with Blood Glucose deficiency co-treated with Particulate Matter] results in decreased expression of MLKL mRNA (PMID 33729688)
- [Oxygen deficiency co-treated with Blood Glucose deficiency co-treated with Particulate Matter] results in increased expression of MLLT11 mRNA (PMID 33729688)
- [Oxygen deficiency co-treated with Blood Glucose deficiency co-treated with Particulate Matter] results in increased expression of MME mRNA (PMID 33729688)
- [Oxygen deficiency co-treated with Blood Glucose deficiency co-treated with Particulate Matter] results in increased expression of MMP12 mRNA (PMID 33729688)
- bisphenol A diglycidyl ether inhibits the reaction [Ursolic Acid inhibits the reaction [[Oxygen deficiency co-treated with Blood Glucose deficiency] results in increased expression of MMP2 protein]] (PMID 27274199)
- Mifepristone inhibits the reaction [[Oxygen deficiency co-treated with Blood Glucose deficiency] results in increased expression of MMP2 protein] (PMID 30229846)
- [Oxygen deficiency co-treated with Blood Glucose deficiency] results in increased expression of MMP2 protein (PMID 27274199, 30229846)
- Ursolic Acid inhibits the reaction [[Oxygen deficiency co-treated with Blood Glucose deficiency] results in increased expression of MMP2 protein] (PMID 27274199)
- [Oxygen deficiency co-treated with Blood Glucose deficiency co-treated with Particulate Matter] results in increased expression of MMP8 mRNA (PMID 33729688)
- bisphenol A diglycidyl ether inhibits the reaction [Ursolic Acid inhibits the reaction [[Oxygen deficiency co-treated with Blood Glucose deficiency] results in increased expression of MMP9 protein]] (PMID 27274199)
- Mifepristone inhibits the reaction [[Oxygen deficiency co-treated with Blood Glucose deficiency] results in increased expression of MMP9 protein] (PMID 30229846)
- [Oxygen deficiency co-treated with Blood Glucose deficiency co-treated with Particulate Matter] results in increased expression of MMP9 mRNA (PMID 33729688)
- [Oxygen deficiency co-treated with Blood Glucose deficiency] results in increased expression of MMP9 protein (PMID 27274199, 30229846)
- Ursolic Acid inhibits the reaction [[Oxygen deficiency co-treated with Blood Glucose deficiency] results in increased expression of MMP9 protein] (PMID 27274199)
- bisphenol A diglycidyl ether inhibits the reaction [estradiol 3-benzoate inhibits the reaction [[Oxygen deficiency co-treated with Blood Glucose deficiency] results in increased expression of MPO protein]] (PMID 27363640)
- estradiol 3-benzoate inhibits the reaction [[Oxygen deficiency co-treated with Blood Glucose deficiency] results in increased expression of MPO protein] (PMID 27363640)
- geraniol inhibits the reaction [[Oxygen deficiency co-treated with Blood Glucose deficiency] results in increased expression of MPO protein] (PMID 24337826)
- Lansoprazole inhibits the reaction [[Oxygen deficiency co-treated with Blood Glucose deficiency] results in increased expression of MPO protein] (PMID 24337826)
- [Oxygen deficiency co-treated with Blood Glucose deficiency] results in increased expression of MPO protein (PMID 24337826, 27363640)
- [Oxygen deficiency co-treated with Blood Glucose deficiency co-treated with Particulate Matter] results in increased expression of MPZL2 mRNA (PMID 33729688)
- HU 308 promotes the reaction [[Blood Glucose deficiency co-treated with Oxygen deficiency] results in increased expression of MRC1 protein] (PMID 29560022)
- iodopravadoline inhibits the reaction [peoniflorin promotes the reaction [[Blood Glucose deficiency co-treated with Oxygen deficiency] results in increased expression of MRC1 protein]] (PMID 29560022)
- peoniflorin promotes the reaction [[Blood Glucose deficiency co-treated with Oxygen deficiency] results in increased expression of MRC1 protein] (PMID 29560022)
- [Oxygen deficiency co-treated with Blood Glucose deficiency co-treated with Particulate Matter] results in increased expression of MRTO4 mRNA (PMID 33729688)
- [dan-shen root extract co-treated with Andrographis paniculata extract] inhibits the reaction [[Oxygen deficiency co-treated with Blood Glucose deficiency co-treated with Particulate Matter] results in decreased expression of MS4A6E mRNA] (PMID 33729688)
- [Oxygen deficiency co-treated with Blood Glucose deficiency co-treated with Particulate Matter] results in decreased expression of MS4A6E mRNA (PMID 33729688)
- [dan-shen root extract co-treated with Andrographis paniculata extract] inhibits the reaction [[Oxygen deficiency co-treated with Blood Glucose deficiency co-treated with Particulate Matter] results in decreased expression of MS4A7 mRNA] (PMID 33729688)
- [Oxygen deficiency co-treated with Blood Glucose deficiency co-treated with Particulate Matter] results in decreased expression of MS4A7 mRNA (PMID 33729688)
- [Oxygen deficiency co-treated with Blood Glucose deficiency co-treated with Particulate Matter] results in increased expression of MSN mRNA (PMID 33729688)
- [Oxygen deficiency co-treated with Blood Glucose deficiency co-treated with Particulate Matter] results in increased expression of MSR1 mRNA (PMID 33729688)
- [Oxygen deficiency co-treated with Blood Glucose deficiency co-treated with Particulate Matter] results in increased expression of MT2A mRNA (PMID 33729688)
- [Blood Glucose deficiency co-treated with Oxygen deficiency] results in increased phosphorylation of MTOR protein (PMID 29560022)
- HU 308 inhibits the reaction [[Blood Glucose deficiency co-treated with Oxygen deficiency] results in increased phosphorylation of MTOR protein] (PMID 29560022)
- iodopravadoline inhibits the reaction [peoniflorin inhibits the reaction [[Blood Glucose deficiency co-treated with Oxygen deficiency] results in increased phosphorylation of MTOR protein]] (PMID 29560022)
- iodopravadoline promotes the reaction [[Blood Glucose deficiency co-treated with Oxygen deficiency] results in increased phosphorylation of MTOR protein] (PMID 29560022)
- peoniflorin inhibits the reaction [[Blood Glucose deficiency co-treated with Oxygen deficiency] results in increased phosphorylation of MTOR protein] (PMID 29560022)
- [Oxygen deficiency co-treated with Blood Glucose deficiency co-treated with Particulate Matter] results in decreased expression of MTSS1 mRNA (PMID 33729688)
- [Oxygen deficiency co-treated with Blood Glucose deficiency co-treated with Particulate Matter] results in increased expression of MUSTN1 mRNA (PMID 33729688)
- [dan-shen root extract co-treated with Andrographis paniculata extract] inhibits the reaction [[Oxygen deficiency co-treated with Blood Glucose deficiency co-treated with Particulate Matter] results in decreased expression of MX1 mRNA] (PMID 33729688)
- [Oxygen deficiency co-treated with Blood Glucose deficiency co-treated with Particulate Matter] results in decreased expression of MX1 mRNA (PMID 33729688)
- [dan-shen root extract co-treated with Andrographis paniculata extract] inhibits the reaction [[Oxygen deficiency co-treated with Blood Glucose deficiency co-treated with Particulate Matter] results in decreased expression of MX2 mRNA] (PMID 33729688)
- [Oxygen deficiency co-treated with Blood Glucose deficiency co-treated with Particulate Matter] results in decreased expression of MX2 mRNA (PMID 33729688)
- [Oxygen deficiency co-treated with Blood Glucose deficiency co-treated with Particulate Matter] results in increased expression of MXD1 mRNA (PMID 33729688)
- [dan-shen root extract co-treated with Andrographis paniculata extract] inhibits the reaction [[Oxygen deficiency co-treated with Blood Glucose deficiency co-treated with Particulate Matter] results in decreased expression of MXD4 mRNA] (PMID 33729688)
- [Oxygen deficiency co-treated with Blood Glucose deficiency co-treated with Particulate Matter] results in decreased expression of MXD4 mRNA (PMID 33729688)
- [Oxygen deficiency co-treated with Blood Glucose deficiency co-treated with Particulate Matter] results in increased expression of MYC mRNA (PMID 33729688)
- [Oxygen deficiency co-treated with Blood Glucose deficiency co-treated with Particulate Matter] results in increased expression of MYH4 mRNA (PMID 33729688)
- [Oxygen deficiency co-treated with Blood Glucose deficiency co-treated with Particulate Matter] results in decreased expression of MYL4 mRNA (PMID 33729688)
- [Oxygen deficiency co-treated with Blood Glucose deficiency co-treated with Particulate Matter] results in decreased expression of MYL7 mRNA (PMID 33729688)
- [Oxygen deficiency co-treated with Blood Glucose deficiency co-treated with Particulate Matter] results in increased expression of MYO1G mRNA (PMID 33729688)
- [Oxygen deficiency co-treated with Blood Glucose deficiency co-treated with Particulate Matter] results in decreased expression of MYOM3 mRNA (PMID 33729688)
- [Oxygen deficiency co-treated with Blood Glucose deficiency co-treated with Particulate Matter] results in increased expression of NAB2 mRNA (PMID 33729688)
- [Oxygen deficiency co-treated with Blood Glucose deficiency co-treated with Particulate Matter] results in increased expression of NAPSA mRNA (PMID 33729688)
- [dan-shen root extract co-treated with Andrographis paniculata extract] inhibits the reaction [[Oxygen deficiency co-treated with Blood Glucose deficiency co-treated with Particulate Matter] results in decreased expression of NCAPH mRNA] (PMID 33729688)
- [Oxygen deficiency co-treated with Blood Glucose deficiency co-treated with Particulate Matter] results in decreased expression of NCAPH mRNA (PMID 33729688)
- [Oxygen deficiency co-treated with Blood Glucose deficiency co-treated with Particulate Matter] results in increased expression of NCF4 mRNA (PMID 33729688)
- [Oxygen deficiency co-treated with Blood Glucose deficiency co-treated with Particulate Matter] results in increased expression of NCR3 mRNA (PMID 33729688)
- [Blood Glucose deficiency co-treated with Oxygen deficiency] results in decreased expression of ND1 mRNA (PMID 27693381)
- [Blood Glucose deficiency co-treated with Oxygen deficiency] results in decreased expression of ND1 protein (PMID 27693381)
- [dan-shen root extract co-treated with Andrographis paniculata extract] inhibits the reaction [[Oxygen deficiency co-treated with Blood Glucose deficiency co-treated with Particulate Matter] results in decreased expression of NDC80 mRNA] (PMID 33729688)
- [Oxygen deficiency co-treated with Blood Glucose deficiency co-treated with Particulate Matter] results in decreased expression of NDC80 mRNA (PMID 33729688)
- [Oxygen deficiency co-treated with Blood Glucose deficiency co-treated with Particulate Matter] results in increased expression of NDRG1 mRNA (PMID 33729688)
- [Blood Glucose deficiency co-treated with Oxygen deficiency] results in decreased expression of NDUFS1 mRNA (PMID 27693381)
- [Oxygen deficiency co-treated with Blood Glucose deficiency co-treated with Particulate Matter] results in decreased expression of NEBL mRNA (PMID 33729688)
- [Oxygen deficiency co-treated with Blood Glucose deficiency co-treated with Particulate Matter] results in decreased expression of NET1 mRNA (PMID 33729688)
- diosmetin promotes the reaction [[Oxygen deficiency co-treated with Blood Glucose deficiency] results in increased expression of NFE2L2 protein] (PMID 35191607)
- Ethanol inhibits the reaction [[[Oxygen deficiency co-treated with Blood Glucose deficiency] co-treated with [Oxygen co-treated with Blood Glucose]] affects the localization of NFE2L2 protein] (PMID 26747958)
- [[Oxygen deficiency co-treated with Blood Glucose deficiency] co-treated with [Oxygen co-treated with Blood Glucose]] affects the localization of NFE2L2 protein (PMID 26747958)
